A biochemical reaction

## Equation
Allantoate + H2O <=> (S)-Ureidoglycine + Ammonia + CO2

## Compounds
H2O (C00001, H2O)
CO2 (C00011, CO2)
Ammonia (C00014, NH3)
Allantoate (C00499, C4H8N4O4)
(S)-Ureidoglycine (C02091, C3H7N3O3)

## Substrate-product pairs
Allantoate / (S)-Ureidoglycine (RC00064)

## Pathways
Purine metabolism (map00230)
Metabolic pathways (map01100)
Microbial metabolism in diverse environments (map01120)

The reaction described above: allantoate amidinohydrolase (decarboxylating)
KEGG reaction R02423

## Enzymes
allantoate deiminase (EC 3.5.3.9)

## Orthologs
allantoate deiminase (allC, K02083): Arabidopsis AAH; E. coli allC

## Cross-references
RHEA: 27488
